# Succinimide antiepileptic
KEGG drug group DG02033
Also called: Succinimide anticonvulsant

[Class]
* Neuropsychiatric agent
* DG03199  Antiepileptic agent

[Members]
* D00539  Ethosuximide (JP18/USP/INN)  <JP/US>
* D00508  Phensuximide (USP/INN)
* D00404  Methsuximide (USP); Mesuximide (INN)  <US>
